NAC domain-containing protein
KEGG ortholog K28554
Symbol: TIP

## Genes in model organisms
* Arabidopsis thaliana (thale cress): NAC001, NAC003, NAC004, NAC005, NAC014, NAC048, NAC062, NAC067, NTM1, NAC069, NTL9, TIP
* Oryza sativa japonica (Japanese rice): 4339834, 4344705
